Propanoyl-CoA + Acceptor = Propenoyl-CoA + Reduced acceptor ( Valine,Leucine and Isoleucine degradation )
Source: INOH, through Pathway Commons. Organism: Homo sapiens.
Genes (2): ACAD11, ACADM
Small molecules (4): acceptor; acryloyl-CoA; hydrogen donor; propionyl-CoA
Pathway Commons derived these pairs by rule from the database's reactions. Any PMIDs belong to those reactions, and may not test the pair. Where INOH names a whole class, such as kinases, every member is listed, tested or not.

Network:
- Each of acceptor, acryloyl-CoA, propionyl-CoA, hydrogen donor is consumed under control of ACAD11, ACADM.
- acceptor is used to produce acryloyl-CoA; hydrogen donor [PMID 423207, 1976062, 8301571, 14004224, 14257634, 15734728].
- acryloyl-CoA is used to produce acceptor, propionyl-CoA.
- propionyl-CoA is used to produce acryloyl-CoA, hydrogen donor.
- hydrogen donor is used to produce acceptor [PMID 3107223, 3931955, 6406469, 9378846, 10027795, 11050152 and 4 more]; propionyl-CoA.
- Each of ACAD11, ACADM controls production of acceptor, acryloyl-CoA, hydrogen donor, propionyl-CoA.
- acceptor reacts with propionyl-CoA.
- acryloyl-CoA reacts with hydrogen donor.